Pathway: glutathione biosynthesis
Organism: Escherichia coli (strain 55989 / EAEC)

Class: Sulfur metabolism

Sub-pathway: glutathione from L-cysteine and L-glutamate
Step 1 of 2: Glutamate--cysteine ligase, gene gshA (EC55989_2955), UniProt B7LEA4, EC 6.3.2.2
  L-cysteine + L-glutamate + ATP = gamma-L-glutamyl-L-cysteine + ADP + phosphate + H(+) [RHEA:13285]
  Evidence for the pathway: by sequence model
